3beta-hydroxysteroid-4alpha-carboxylate 3-dehydrogenase (decarboxylating)
Rhea reaction RHEA:34771

Enzyme classification: EC 1.1.1.170, 3beta-hydroxysteroid-4alpha-carboxylate 3-dehydrogenase (decarboxylating)
Equation: a 3beta-hydroxysteroid-4alpha-carboxylate + NADP(+) = a 3-oxosteroid + CO2 + NADPH
Participants:
- a 3beta-hydroxysteroid-4alpha-carboxylate [3β-hydroxysteroid-4α-carboxylate]: CHEBI:136966; formula C20H30O3R, charge -1; SMILES *C1CCC2C3CCC4[C@H](C(=O)[O-])[C@@H](O)CCC4(C)C3CCC12C
- NADP(+) [NADP(3−)]: CHEBI:58349; formula C21H25N7O17P3, charge -3; SMILES NC(=O)c1ccc[n+]([C@@H]2O[C@H](COP(=O)([O-])OP(=O)([O-])OC[C@H]3O[C@@H](n4cnc5c(N)ncnc54)[C@H](OP(=O)([O-])[O-])[C@@H]3O)[C@@H](O)[C@H]2O)c1
- a 3-oxosteroid [3-oxo steroid]: CHEBI:47788; formula C19H29OR, charge 0; SMILES *C1CCC2C3CCC4CC(=O)CCC4(C)C3CCC12C
- CO2 [carbon dioxide]: CHEBI:16526; formula CO2, charge 0; SMILES O=C=O
- NADPH [NADPH(4−)]: CHEBI:57783; formula C21H26N7O17P3, charge -4; SMILES NC(=O)C1=CN([C@@H]2O[C@H](COP(=O)([O-])OP(=O)([O-])OC[C@H]3O[C@@H](n4cnc5c(N)ncnc54)[C@H](OP(=O)([O-])[O-])[C@@H]3O)[C@@H](O)[C@H]2O)C=CC1
Reaction SMILES (left to right): *C1CCC2C3CCC4[C@H](C(=O)[O-])[C@@H](O)CCC4(C)C3CCC12C.NC(=O)C1=CC=C[N+]([C@@H]2O[C@H](COP(=O)([O-])OP(=O)([O-])OC[C@H]3O[C@@H](N4C=NC5=C4N=CN=C5N)[C@H](OP(=O)([O-])[O-])[C@@H]3O)[C@@H](O)[C@H]2O)=C1>>*C1CCC2C3CCC4CC(=O)CCC4(C)C3CCC12C.O=C=O.NC(=O)C1=CN([C@@H]2O[C@H](COP(=O)([O-])OP(=O)([O-])OC[C@H]3O[C@@H](N4C=NC5=C4N=CN=C5N)[C@H](OP(=O)([O-])[O-])[C@@H]3O)[C@@H](O)[C@H]2O)C=CC1
Status: approved, chemically balanced.
Gene Ontology function: GO:0000252 3-beta-hydroxysteroid dehydrogenase [NAD(P)+]/C4-decarboxylase activity
Cross-references: KEGG R07149; MetaCyc RXN-13926
General form of 3 reaction(s):
- 4alpha-carboxy-4beta-methyl-5alpha-cholest-7-ene-3beta-ol + NADP(+) = 4alpha-methyl-5alpha-cholest-7-en-3-one + CO2 + NADPH (RHEA:20673)
- 4beta-methylzymosterol-4alpha-carboxylate + NADP(+) = 3-dehydro-4-methylzymosterol + CO2 + NADPH (RHEA:33447)
- a 3beta-hydroxy-4alpha-methylsteroid-4beta-carboxylate + NADP(+) = a 4alpha-methyl-3-oxosteroid + CO2 + NADPH (RHEA:60088)

Enzymes curated in Swiss-Prot (6 proteins, 6 organisms):
- Mus musculus (Mouse): Nsdhl, Sterol-4-alpha-carboxylate 3-dehydrogenase, decarboxylating (Q9R1J0; experimental; PMID:10369263, PMID:14567972)
- Arabidopsis thaliana (Mouse-ear cress): 3BETAHSD/D3, 3beta-hydroxysteroid-dehydrogenase/decarboxylase isoform 3 (A9X4U2)
- Bos taurus (Bovine): NSDHL, Sterol-4-alpha-carboxylate 3-dehydrogenase, decarboxylating (Q3ZBE9; by similarity)
- Dictyostelium discoideum (Social amoeba): nsdhl, Sterol-4-alpha-carboxylate 3-dehydrogenase, decarboxylating (Q54L85; by similarity)
- Homo sapiens (Human): NSDHL, Sterol-4-alpha-carboxylate 3-dehydrogenase, decarboxylating (Q15738; by similarity)
- Rattus norvegicus (Rat): Nsdhl, Sterol-4-alpha-carboxylate 3-dehydrogenase, decarboxylating (Q5PPL3; by similarity)

Literature: PMID:7430141, PMID:14506130, PMID:4401584, PMID:9811880
